a (3R)-3-hydroxy-4-methylpentanoyl-[acp] (cpd48511) in ModelSEED biochemistry

formula C20H36N3O10PR2S, charge 0; SMILES *[NH2+][C@@H](COP(=O)([O-])OCC(C)(C)[C@@H](O)C(=O)NCCC(=O)NCCSC(=O)C[C@H](O)C(C)C)C(*)=O

Synonyms: a (3R)-3-hydroxy-4-methylpentanoyl-[acyl-carrier-protein]

MetaCyc 4-Methyl-3-Hydroxypentanoyl-ACP

Consumed in:
- NADP + a (3R)-3-hydroxy-4-methylpentanoyl-[acp] <=> NADPH + H+ + a 4-methyl-3-oxopentanoyl-[acp] (rxn57902)
- a (3R)-3-hydroxy-4-methylpentanoyl-[acp] <=> H2O + a (2E)-4-methylpent-2-enoyl-[acp] (rxn58177)